Organism: Malus hupehensis (Chinese crab apple)

Member: BTB/POZ domain and ankyrin repeat-containing protein NPR1, gene NPR1, UniProt E7BQV0
  Location: Cytoplasm. Nucleus. Nucleus, nuclear body
  Function: Salicylic acid (SA)-binding substrate-specific adapter of an E3 ubiquitin-protein ligase complex (CUL3-RBX1-BTB) which mediates the ubiquitination and subsequent proteasomal degradation of target proteins (By similarity). Transcription cofactor that represses gene expression in the absence of salicylic acid (SA), when attached to negative cis-elements (W-box) with WRKY transcription factors, but stimulates gene expression upon activation by SA, when sumoylated and attached to positive cis-elements (as-1) with TGA transcription factors, thus conferring immunity through a series of gene regulations ending in a significant increase in antimicrobial and defense genes expression (By similarity). Probable component of the salicylic acid (SA) defense signaling pathway and pathogen-induced systemic acquired resistance (SAR) (Probable). May be involved in disease resistance against fungal pathogens (Probable). May be involved in tolerance to salt and osmotic stresses (PubMed:24407603).
  Evidence for the pathway: by similarity

Pathway: protein ubiquitination (protein modification) in Malus hupehensis (Chinese crab apple).
